# N-Butyl-1H-pyrazolo[3,4-d]pyrimidin-4-amine
KEGG compound C15344
Also called: NSC4928

Properties
  Formula: C9H13N5
  Exact mass: 191.1171
  Mol weight: 191.23

Cross-references
  PubChem: 17396341
  ChEBI: 79846
  J-GLOBAL: J2.322.932C
